Organism: Gracilaria tenuistipitata var. liui (Red alga)

Sub-pathway: L-tryptophan from chorismate
Step 5 of 5: Tryptophan synthase alpha chain, gene trpA (Grc000192), UniProt Q6B8L2, EC 4.2.1.20
  (1S,2R)-1-C-(indol-3-yl)glycerol 3-phosphate + L-serine = D-glyceraldehyde 3-phosphate + L-tryptophan + H2O [RHEA:10532]
  Location: Plastid, chloroplast
  Function: The alpha subunit is responsible for the aldol cleavage of indoleglycerol phosphate to indole and glyceraldehyde 3-phosphate.
  Evidence for the pathway: by sequence model

Pathway: L-tryptophan biosynthesis (amino-acid biosynthesis) in Gracilaria tenuistipitata var. liui (Red alga).
